Methylenetetrahydrofolate Reductase Deficiency (MTHFRD)
Source: PathBank, through Pathway Commons. Organism: Homo sapiens.
These relations were computed from reaction records, so a cited paper may support only one of the underlying steps.

Network:
AHCY catalyses a step that precedes the step catalysed by BHMT [PMID 2596825, 8798461, 9281325, 9586999, 12590576, 18457970 and 1 more]; CBS [PMID 681363, 1711890, 6456763, 7305945, 9586999, 10052942 and 4 more]; MTR [PMID 2407589, 2596825, 8968736, 8968737, 9013615, 9586999 and 3 more].
ALDH1L1 catalyses a step that precedes the step catalysed by DHFR [PMID 2733692, 6504041]; FPGS [PMID 2733692, 10777604]; FTCD [PMID 2733692, 12815595, 18848533]; MTHFD1, MTHFD1L.
AMD1 catalyses a step that precedes the step catalysed by SRM [PMID 2069720, 2460457, 8343131, 10029540, 11583147].
BHMT catalyses a step that precedes the step catalysed by CBS, IL4I1, MTR; MARS1 [PMID 8798461, 11714285, 18457970]; MAT2A, MAT2B [PMID 8798461, 9175157, 9281325, 10514445, 10644686, 12163696 and 1 more].
CBS catalyses a step that precedes the step catalysed by BHMT, MTHFD1, MTHFD2; CTH [PMID 681363, 6456763, 10052942, 10212249, 11524006, 19261609 and 1 more].
CTH catalyses a step that precedes the step catalysed by FTCD.
DHFR catalyses a step that precedes the step catalysed by FPGS [PMID 6504041, 10777604]; FTCD [PMID 6323448, 6504041, 12815595]; MTHFD1L [PMID 6323448, 16171773]; MTHFD1 [PMID 1881876, 6323448, 6504041].
FTCD catalyses a step that precedes the step catalysed by DHFR, MTHFD1L, MTHFD2; FPGS [PMID 1409616, 7901203, 8662720, 10773664, 10777604, 12815595]; MTHFD1 [PMID 1881876, 2786332, 12815595, 14697341].
Each of MAT2A, MAT2B catalyses a step that precedes the step catalysed by AMD1 [PMID 2460457, 9175157, 10029540, 10514445, 10644686, 11583147 and 1 more].
MTAP catalyses a step that precedes the step catalysed by IL4I1, MARS1, MAT2A, MAT2B.
MTFMT catalyses a step that precedes the step catalysed by MTHFD1L [PMID 12937168, 16171773, 19948730, 21907147]; MTHFD1, SHMT1.
MTHFD1 catalyses a step that precedes the step catalysed by ALDH1L1 [PMID 1881876, 2733692, 2786332, 3053686, 3871768, 18848533 and 2 more]; CTH, MTFMT; FTCD [PMID 12815595]; MTHFD2 [PMID 1881876, 8218174, 12937168, 18804703]; MTHFR [PMID 3053686, 3871768, 7726158].
MTHFD1L catalyses a step that precedes the step catalysed by ALDH1L1 [PMID 16171773, 18848533]; MTFMT [PMID 12937168, 16171773, 19948730, 21907147]; MTHFD1 [PMID 1881876, 16171773]; MTHFD2 [PMID 8218174, 12937168, 16171773, 18804703].
MTHFD2 catalyses a step that precedes the step catalysed by ALDH1L1, CTH, FTCD; MTFMT [PMID 8218174, 21163947, 21907147, 24733394]; MTHFD1 [PMID 1881876, 8218174, 12937168, 18804703].
MTHFR catalyses a step that precedes the step catalysed by MTR [PMID 2383427, 2407589, 9013615, 11929966, 29891918].
MTHFS catalyses a step that precedes the step catalysed by FTCD, MTHFD2; MTHFD1 [PMID 1881876, 2786332, 3053686, 3801490, 3871768, 8522195 and 1 more].
MTR catalyses a step that precedes the step catalysed by DHFR [PMID 6504041, 8968736, 9013615]; FPGS [PMID 1409616, 8662720, 8968736, 8968737, 9013615, 10777604]; FTCD [PMID 2407589, 7901203, 8968736, 8968737, 9013615, 10773664 and 1 more]; IL4I1; MARS1 [PMID 2407589, 8968737, 9013615, 10978155, 11714285]; MAT2A, MAT2B [PMID 2407589, 8968736, 8968737, 9013615, 9175157, 10514445 and 3 more]; MTHFD1L [PMID 2407589, 9013615, 16171773]; MTHFD1 [PMID 1881876, 2407589, 8968736, 9013615]; SHMT1 [PMID 2407589, 8505317, 8611185, 8968736, 9013615, 9038835].
SHMT1 catalyses a step that precedes the step catalysed by CBS [PMID 681363, 8505317, 19531479]; MAT2A, MAT2B; MTHFR [PMID 2383427, 7726158, 8505317, 9753690, 11929966, 29891918].
SLC46A1 catalyses a step that precedes the step catalysed by DHFR [PMID 2248959, 6323448, 8662720, 17129779].
SRM catalyses a step that precedes the step catalysed by MTAP [PMID 2069720, 2543672, 2730590, 3091600, 6785752, 8343131 and 3 more].
acceptor is consumed under control of CHDH [PMID 23906661].
choline is consumed under control of CHDH [PMID 12951056, 14429690, 15321791, 23906661].
water is consumed under control of MAT2A, MAT2B, MTHFD1, MTHFD2.
hydron is consumed under control of MTHFD1, MTHFD2.
S-adenosyl-L-methionine is consumed under control of AMD1 [PMID 2460457]; DNMT1 [PMID 1594447].
ATP is consumed under control of MARS1, MAT2A, MAT2B, MTHFD1, MTHFD1L.
glycine is consumed under control of DNMT1.
Each of S-adenosylmethioninamine, putrescine is consumed under control of SRM.
dihydrofolic acid is consumed under control of DHFR.
(6R)-5,10-methylenetetrahydrofolate(2-) is consumed under control of FTCD, MTHFR; MTHFD1 [PMID 2786332, 8218174, 12937168]; MTHFD2 [PMID 8218174, 12937168].
10-formyltetrahydrofolic acid is consumed under control of ALDH1L1, MTFMT, MTHFD1, MTHFD2.
Each of 5-formimidoyltetrahydrofolic acid, ammonia is consumed under control of FTCD.
5-methyltetrahydrofolic acid is consumed under control of MTR [PMID 8968736, 9013615].
L-homoserine is consumed under control of CBS.
L-glutamic acid is consumed under control of FPGS, FTCD.
L-methionine is consumed under control of IL4I1, MARS1, MAT2A, MAT2B, MSRB2, MSRB3.
S-adenosyl-L-homocysteine is consumed under control of AHCY [PMID 2596825, 12590576, 26974671].
NADH is consumed under control of MTHFR.
L-serine is consumed under control of CBS; SHMT1 [PMID 8505317, 8611185, 9038835].
homocysteine is consumed under control of BHMT, CBS; MTR [PMID 20532609].
L-cystathionine is consumed under control of BHMT; CTH [PMID 10212249, 10727430, 15189131, 19261609].
5'-S-methyl-5'-thioadenosine is consumed under control of MTAP [PMID 2543672, 3091600, 6785752, 8687427, 16000004, 22464254].
glycine betaine is consumed under control of BHMT [PMID 8798461, 9281325, 18230605, 18457970, 23665415].
phosphate(3-) is consumed under control of MTAP.
5,6,7,8-tetrahydrofolic acid is consumed under control of DHFR, FPGS, MTHFD1, MTHFD1L, SHMT1.
Oxisterigmatocystin D is consumed under control of FTCD, MTHFS.
folic acid is consumed under control of DHFR [PMID 2248959, 6323448].
5,6,7,8-tetrahydrofolyl-L-glutamic acid is consumed under control of GGH.
tetrahydrofolyl-poly(glutamic acid) macromolecule is consumed under control of FPGS.
formic acid is consumed under control of MTHFD1, MTHFD1L.
Each of acceptor, choline is used to produce electron donor, glycine betaine.
water is used to produce 10-formyltetrahydrofolic acid, S-adenosyl-L-methionine, diphosphate(4-), hydron, phosphate(3-).
hydron is used to produce (6R)-5,10-methylenetetrahydrofolate(2-), water.
S-adenosyl-L-methionine is used to produce sarcosine [PMID 10843803, 11810299]; S-adenosylmethioninamine; S-adenosyl-L-homocysteine [PMID 1528988, 1594447, 1847521, 1965190, 2001229, 2403362 and 29 more].
ATP is used to produce 10-formyltetrahydrofolic acid, ADP, S-adenosyl-L-methionine, adenosine 5'-monophosphate, diphosphate(4-), phosphate(3-).
glycine is used to produce S-adenosyl-L-homocysteine, sarcosine [PMID 10843803, 11810299].
Each of S-adenosylmethioninamine, putrescine is used to produce 5'-S-methyl-5'-thioadenosine, spermidine.
dihydrofolic acid is used to produce 5,6,7,8-tetrahydrofolic acid, folic acid.
(6R)-5,10-methylenetetrahydrofolate(2-) is used to produce 10-formyltetrahydrofolic acid, 5-formimidoyltetrahydrofolic acid, NAD(+), hydron; 5-methyltetrahydrofolic acid [PMID 1119805, 2383427].
10-formyltetrahydrofolic acid is used to produce (6R)-5,10-methylenetetrahydrofolate(2-), 5,6,7,8-tetrahydrofolic acid, water.
5-formimidoyltetrahydrofolic acid is used to produce (6R)-5,10-methylenetetrahydrofolate(2-), ammonia.
5-methyltetrahydrofolic acid is used to produce L-methionine [PMID 8968736, 9013615]; 5,6,7,8-tetrahydrofolic acid.
L-homoserine is used to produce L-cystathionine.
L-glutamic acid is used to produce 5,6,7,8-tetrahydrofolic acid, 5,6,7,8-tetrahydrofolyl-L-glutamic acid, N-formyl-L-glutamic acid, tetrahydrofolyl-poly(glutamic acid) macromolecule.
ammonia is used to produce 5-formimidoyltetrahydrofolic acid.
L-methionine is used to produce 4-methylthio-2-oxobutanoic acid, S-adenosyl-L-methionine, ammonia, diphosphate(4-), hydrogen peroxide, methionine S-oxide, phosphate(3-); adenosine 5'-monophosphate [PMID 911815, 1874447, 1998498, 2176490, 2785919, 3170595 and 23 more].
S-adenosyl-L-homocysteine is used to produce adenosine [PMID 2596825, 12590576]; homocysteine.
NADH is used to produce 5-methyltetrahydrofolic acid, NAD(+).
L-serine is used to produce water; (6R)-5,10-methylenetetrahydrofolate(2-), glycine [PMID 8505317, 8611185, 9038835]; L-cystathionine [PMID 681363, 9790750].
homocysteine is used to produce 5,6,7,8-tetrahydrofolic acid, L-cystathionine, L-methionine, N,N-dimethylglycine, water.
L-cystathionine is used to produce homocysteine; L-cysteine [PMID 10727430, 15189131]; 2-oxobutanoic acid [PMID 10212249, 19261609].
Each of 5'-S-methyl-5'-thioadenosine, phosphate(3-) is used to produce L-methionine, S-methyl-5-thio-alpha-D-ribose 1-phosphate.
glycine betaine is used to produce L-methionine, N,N-dimethylglycine [PMID 9281325].
5,6,7,8-tetrahydrofolic acid is used to produce (6R)-5,10-methylenetetrahydrofolate(2-), 10-formyltetrahydrofolic acid, ADP, dihydrofolic acid, glycine, phosphate(3-), tetrahydrofolyl-poly(glutamic acid) macromolecule.
Oxisterigmatocystin D is used to produce (6R)-5,10-methylenetetrahydrofolate(2-), 5,6,7,8-tetrahydrofolic acid, N-formyl-L-glutamic acid.
folic acid is used to produce dihydrofolic acid.
5,6,7,8-tetrahydrofolyl-L-glutamic acid is used to produce L-glutamic acid, tetrahydrofolyl-poly(glutamic acid) macromolecule.
tetrahydrofolyl-poly(glutamic acid) macromolecule is used to produce 5,6,7,8-tetrahydrofolyl-L-glutamic acid.
formic acid is used to produce 10-formyltetrahydrofolic acid, ADP, phosphate(3-).
AHCY controls production of adenosine [PMID 1711890, 2596825, 7305945, 9586999, 12590576, 18769049]; homocysteine [PMID 18487201].
Each of ALDH1L1, MTFMT controls production of 5,6,7,8-tetrahydrofolic acid.
AMD1 controls production of S-adenosylmethioninamine.
BHMT controls production of L-methionine, N,N-dimethylglycine [PMID 9281325]; homocysteine.
CBS controls production of water; L-cystathionine [PMID 10052942, 11524006].
CHDH controls production of electron donor, glycine betaine.
CTH controls production of L-cysteine [PMID 10727430, 15189131]; 2-oxobutanoic acid [PMID 6456763, 10212249, 11578145, 16037612, 16444005, 19261609].
DHFR controls production of 5,6,7,8-tetrahydrofolic acid, dihydrofolic acid; folic acid [PMID 21310277].
DNMT1 controls production of sarcosine; S-adenosyl-L-homocysteine [PMID 1594447].
FPGS controls production of 5,6,7,8-tetrahydrofolyl-L-glutamic acid; tetrahydrofolyl-poly(glutamic acid) macromolecule [PMID 1409616, 8662720].
FTCD controls production of (6R)-5,10-methylenetetrahydrofolate(2-), 5,6,7,8-tetrahydrofolic acid, N-formyl-L-glutamic acid, ammonia; 5-formimidoyltetrahydrofolic acid [PMID 7901203, 10773664, 12815595].
GGH controls production of L-glutamic acid, tetrahydrofolyl-poly(glutamic acid) macromolecule.
IL4I1 controls production of ammonia, hydrogen peroxide [PMID 17356132]; 4-methylthio-2-oxobutanoic acid.
MARS1 controls production of adenosine 5'-monophosphate, diphosphate(4-).
Each of MAT2A, MAT2B controls production of S-adenosyl-L-methionine, diphosphate(4-), phosphate(3-).
Each of MSRB2, MSRB3 controls production of methionine S-oxide.
MTAP controls production of L-methionine, S-methyl-5-thio-alpha-D-ribose 1-phosphate.
MTHFD1 controls production of 10-formyltetrahydrofolic acid, ADP, hydron, phosphate(3-), water; (6R)-5,10-methylenetetrahydrofolate(2-) [PMID 2786332, 8218174, 12937168].
MTHFD1L controls production of 10-formyltetrahydrofolic acid, ADP, phosphate(3-).
MTHFD2 controls production of 10-formyltetrahydrofolic acid, hydron, water; (6R)-5,10-methylenetetrahydrofolate(2-) [PMID 8218174, 12937168].
MTHFR controls production of 5-methyltetrahydrofolic acid [PMID 7647779, 9719624]; NAD(+).
MTHFS controls production of (6R)-5,10-methylenetetrahydrofolate(2-).
MTR controls production of L-methionine [PMID 8968736, 9013615]; 5,6,7,8-tetrahydrofolic acid.
SHMT1 controls production of glycine [PMID 627563, 8505317, 8611185, 9038835]; (6R)-5,10-methylenetetrahydrofolate(2-) [PMID 8505317, 8611185, 9038835].
SRM controls production of spermidine; 5'-S-methyl-5'-thioadenosine [PMID 2069720, 2730590, 8343131].
acceptor reacts with choline.
water reacts with (6R)-5,10-methylenetetrahydrofolate(2-), ATP, L-methionine.
hydron reacts with 10-formyltetrahydrofolic acid.
S-adenosyl-L-methionine reacts with glycine [PMID 10843803, 11810299].
ATP reacts with 5,6,7,8-tetrahydrofolic acid, L-methionine, formic acid.
S-adenosylmethioninamine reacts with putrescine.
(6R)-5,10-methylenetetrahydrofolate(2-) reacts with NADH, ammonia.
5-methyltetrahydrofolic acid reacts with homocysteine.
L-homoserine reacts with L-serine.
L-glutamic acid reacts with 5,6,7,8-tetrahydrofolic acid, Oxisterigmatocystin D, tetrahydrofolyl-poly(glutamic acid) macromolecule.
L-serine reacts with 5,6,7,8-tetrahydrofolic acid, homocysteine.
homocysteine reacts with glycine betaine.
5'-S-methyl-5'-thioadenosine reacts with phosphate(3-).
5,6,7,8-tetrahydrofolic acid reacts with formic acid.
SLC46A1 controls transport of the chemical folic acid [PMID 8662720, 17129779].
Found in complexes with one another: MAT2A, MAT2B [PMID 14681455, 25075345].

Genes (29): AHCY, ALDH1L1, AMD1, BHMT, CBS, CHDH, CTH, DHFR, DNMT1, FPGS, FTCD, GGH, IL4I1, MARS1, MAT2A, MAT2B, MSRB2, MSRB3, MTAP, MTFMT, MTHFD1, MTHFD1L, MTHFD2, MTHFR, MTHFS, MTR, SHMT1, SLC46A1, SRM
Small molecules (48): (6R)-5,10-methylenetetrahydrofolate(2-); 10-formyltetrahydrofolic acid; 2-oxobutanoic acid; 4-methylthio-2-oxobutanoic acid; 5'-S-methyl-5'-thioadenosine; 5,6,7,8-tetrahydrofolic acid; 5,6,7,8-tetrahydrofolyl-L-glutamic acid; 5-formimidoyltetrahydrofolic acid; 5-methyltetrahydrofolic acid; ADP; ATP; L-cystathionine; L-cysteine; L-glutamic acid; L-homoserine; L-methionine; L-serine; N,N-dimethylglycine; N-formyl-L-glutamic acid; NAD(+); NADH; Oxisterigmatocystin D; S-adenosyl-L-homocysteine; S-adenosyl-L-methionine; S-adenosylmethioninamine; S-methyl-5-thio-alpha-D-ribose 1-phosphate; acceptor; adenosine; adenosine 5'-monophosphate; ammonia; choline; dihydrofolic acid; diphosphate(4-); electron donor; folic acid; formic acid; glycine; glycine betaine; homocysteine; hydrogen peroxide; hydron; methionine S-oxide; phosphate(3-); putrescine; sarcosine; spermidine; tetrahydrofolyl-poly(glutamic acid) macromolecule; water